Reactions and enzymes of one metabolic pathway
-  (EC 2.1.1); caffeoyl-CoA O-methyltransferase (EC 2.1.1.104) [Arabidopsis thaliana At1g67980, At4g26220, CCOAOMT1]; flavonoid 3',5'-methyltransferase (EC 2.1.1.267); flavone 3'-O-methyltransferase (EC 2.1.1.42) [Arabidopsis thaliana OMT1]; caffeate O-methyltransferase (EC 2.1.1.68) [Arabidopsis thaliana OMT1]; quercetin 3-O-methyltransferase (EC 2.1.1.76); isoflavone 3'-O-methyltransferase (EC 2.1.1.B121); flavonoid 7-O-methyltransferase (EC 2.1.1.B75); flavone/flavonol 7-O-methyltransferase (EC 2.1.1.B76): S-adenosyl-L-methionine + 3,5,7,3',4'-pentahydroxyflavone = S-adenosyl-L-homocysteine + 3-methoxy-5,7,3',4'-tetrahydroxyflavone
   note: quercetin 3-O-methyltransferase; natural substrates
   ids: KEGG R02157; MetaCyc QUERCETIN-3-O-METHYLTRANSFERASE-RXN,RXN-13906,RXN-8262; SABIO-RK 14148,2136; BRENDA BR43918,BS319718,BS419594
- flavonol 3-sulfotransferase (EC 2.8.2.25); estrone sulfotransferase (EC 2.8.2.4) [Homo sapiens SULT1E1; Mus musculus Sult1e1]: 3'-phosphoadenylyl sulfate + quercetin = adenosine 3',5'-bisphosphate + quercetin 3-sulfate
   note: flavonol 3-sulfotransferase; natural substrates
   ids: KEGG R02159; MetaCyc FLAVONOL-3-SULFOTRANSFERASE-RXN; SABIO-RK 2138; BRENDA BR47987
- quercetin-3-sulfate 4'-sulfotransferase (EC 2.8.2.27): 3'-phosphoadenylyl sulfate + quercetin 3-sulfate = adenosine 3',5'-bisphosphate + quercetin 3,4'-bissulfate
   note: quercetin-3-sulfate 4'-sulfotransferase; natural substrates
   ids: KEGG R02633; MetaCyc 2.8.2.27-RXN; BRENDA BR47988
- quercetin-3-sulfate 3'-sulfotransferase (EC 2.8.2.26): 3'-phosphoadenylyl sulfate + quercetin 3-sulfate = adenosine 3',5'-bisphosphate + quercetin 3,3'-bissulfate
   note: quercetin-3-sulfate 3'-sulfotransferase; natural substrates
   ids: KEGG R02632; MetaCyc 2.8.2.26-RXN; BRENDA BR47991
- quercetin-3,3'-bissulfate 7-sulfotransferase (EC 2.8.2.28): 3'-phosphoadenylyl sulfate + quercetin 3,3'-bissulfate = adenosine 3',5'-bisphosphate + quercetin 3,7,3'-trissulfate
   note: quercetin-3,3'-bissulfate 7-sulfotransferase; natural substrates
   ids: KEGG R03289; MetaCyc 2.8.2.28-RXN; BRENDA BR48117
- no enzyme assigned; flavonol 3-sulfotransferase (EC 2.8.2.25): 3'-phosphoadenylylsulfate + isorhamnetin = adenosine 3',5'-bisphosphate + isorhamnetin 3-sulfate
   note: natural substrates
   ids: MetaCyc RXN-10138; SABIO-RK 12651; BRENDA BS359093
- quercetin-3-sulfate 4'-sulfotransferase (EC 2.8.2.27); no enzyme assigned: 3'-phosphoadenylylsulfate + isorhamnetin 3-sulfate = isorhamnetin 3,4'-disulfate + adenosine 3',5'-bisphosphate
   note: natural substrates
   ids: MetaCyc RXN-10244; BRENDA BS359102
- quercetin-3,3'-bissulfate 7-sulfotransferase (EC 2.8.2.28); no enzyme assigned: 3'-phosphoadenylylsulfate + quercetin 3,4'-bissulfate = quercetin 3,4',7-trissulfate + adenosine 3',5'-bisphosphate
   note: quercetin-3,3'-bissulfate 7-sulfotransferase; natural substrates
   ids: KEGG R06809; MetaCyc RXN-10130; BRENDA BS360438
- no enzyme assigned: quercetin 3,4,7-trisulfate + 3'-phosphoadenylyl-sulfate = adenosine 3,5'-bisphosphate + H+ + quercetin 3 3,4,7-tetrasulfate
   note: natural substrates
   ids: MetaCyc RXN-10131
- no enzyme assigned: quercetin 3,3,7-trissulfate + 3'-phosphoadenylyl-sulfate = adenosine 3,5'-bisphosphate + H+ + quercetin 3 3,4,7-tetrasulfate
   note: natural substrates
   ids: MetaCyc RXN-10132
Gene names in square brackets are Swiss-Prot proteins with that EC number.

Pathway: quercetin sulfate biosynthesis (MetaCyc pathway; reactions matched in BKMS-react)